glycine receptor β subunit
Class: ligand-gated ion channel
Family: Glycine receptors
Genes: human GLRB; mouse Glrb; rat Glrb

Ligands:
- Endogenous: Zn2+ (allosteric modulator, inhibition, non-selective; pIC50 4.9; human; endogenous; when co-expressed with the α1 subunit)
- Endogenous: Zn2+ (allosteric modulator, inhibition, non-selective; pIC50 3.7; human; endogenous; when co-expressed with the α2 subunit)
- Approved drug: nifedipine (antagonist, selective; pIC50 4.9; human; when co-expressed with the α3 subunit)
- Approved drug: nifedipine (antagonist, selective; pIC50 5.9; human; when co-expressed with the α1 subunit)
- Approved drug: tropisetron (antagonist, selective; pKi 5.3; human; when co-expressed with the α2 subunit)
- bilobalide (antagonist, selective; pIC50 3.7; human; when co-expressed with the α1 subunit)
- bilobalide (antagonist, selective; pIC50 4.3; human; when co-expressed with the α2 subunit)
- ginkgolide X (antagonist, selective; pIC50 3.5; human; when co-expressed with the α1 subunit)
- ginkgolide X (antagonist, selective; pIC50 3.5; human; when co-expressed with the α2 subunit)
- pregnenolone sulphate (antagonist, selective; pKi 5.0; human; when co-expressed with the α2 subunit)
- pregnenolone sulphate (antagonist, selective; pKi 5.6; human; when co-expressed with the α1 subunit)
- cyanotriphenylborate (channel blocker, non-selective; pIC50 5.6; rat; when co-expressed with the human α1 subunit; PMID 8090751)
- cyanotriphenylborate (channel blocker, non-selective; pIC50 5.1; rat; when co-expressed with the human α2 subunit; PMID 8090751)
- ginkgolide B (channel blocker, non-selective; pIC50 5.6-6.7; human; when co-expressed with the α1 subunit)
- ginkgolide B (channel blocker, non-selective; pIC50 6.1-6.9; human; when co-expressed with the α2 subunit)
- ginkgolide B (channel blocker, non-selective; pIC50 6.3; human; when co-expressed with the α3 subunit)
- picrotin (channel blocker, non-selective; pIC50 4.6; human; when co-expressed with the α3 subunit)
- picrotin (channel blocker, non-selective; pIC50 4.6; human; when co-expressed with the α1 subunit)
- picrotoxin (channel blocker, non-selective; pIC50 3.7; human; when co-expressed with the α1 subunit)
- picrotoxin (channel blocker, non-selective; pIC50 4.5; human; when co-expressed with the α2 subunit)
- picrotoxinin (channel blocker, non-selective; pIC50 5.1; human; when co-expressed with the α3 subunit)
- picrotoxinin (channel blocker, non-selective; pIC50 4.6; human; when co-expressed with the α1 subunit)